Caption: a | In the classical model for seven-transmembrane receptor (7TMR) activation, signalling is mediated by G proteins and desensitization is mediated by β-arrestins. b | In the current model for 7TMR activation, binding of a ligand results in activation of signalling by G proteins and β-arrestins, as well as desensitization and internalization by β-arrestins. c | In a system with biased agonism (β-arrestin-biased in this example), signalling only proceeds through one pathway. EGFR, epidermal growth factor receptor; GRK, G protein-coupled receptor kinase; MAPK, mitogen-activated protein kinase; PI3K, phosphoinositide 3-kinase.
Paper: Teaching old receptors new tricks: biasing seven-transmembrane receptors. Sudarshan Rajagopal, et al. Nat Rev Drug Discov. ;9(5):373-386. PMC2902265, F1
Pathway figure: Teaching old receptors new tricks: biasing seven-transmembrane receptors
